Curated chemical-gene interactions, Comparative Toxicogenomics Database
Organism: Coturnix japonica

The compound results in increased expression of mRNA:
- AHR, CYP1A1, CYP1A4, CYP1B1, CYP2C45, CYP2D6, CYP3A4, CYP4V2 (PMID 30017959)
- CAT, CYCS, GSTA3, HMOX1, NFE2L2, NQO1, SOD1, SOD2 (PMID 30257229)
- GCLC, GCLM, GST (PMID 31234266)

The compound results in decreased expression of mRNA:
- DNAJC2, HSF1, HSF3, HSP10, HSP27, HSP47, HSP90AA1, HSPA2, HSPB9, HSPD1 (PMID 31063915)
- PRDX3 (PMID 30257229)

The compound affects the expression of mRNA:
- GCLM, HTRA2, NRF1, PPARGC1A, SIRT1, SIRT3, SOD1, SOD3, TFAM, VDAC1 (PMID 30257229)

The compound results in increased expression of protein:
- ALPL, GGT1, GOT1, GPT (PMID 30257229)
- NFE2L2 (PMID 31234266)

The compound results in decreased expression of protein:
- HSP90AA1, HSPA2, HSPD1 (PMID 31063915)

The compound affects the expression of protein:
- NFE2L2 (PMID 30257229)

Effects on cell and tissue processes:
- the compound results in decreased antioxidant activity, in Liver (PMID 30257229)
- the compound affects cell redox homeostasis, in Liver (PMID 30257229)
- the compound results in increased inflammatory response, in Liver (PMID 30017959)
- the compound results in increased lymphocyte migration, in Liver (PMID 30017959)
- the compound results in increased NADPH-hemoprotein reductase activity, in Liver (PMID 30017959)
- the compound results in increased negative regulation of catalase activity, in Spleen (PMID 31234266)
- the compound results in decreased negative regulation of glutathione biosynthetic process, in Liver (PMID 30257229)
- the compound results in increased negative regulation of glutathione peroxidase activity, in Spleen (PMID 31234266)
- the compound results in increased negative regulation of glutathione peroxidase activity, in Liver (PMID 30257229)
- the compound results in increased negative regulation of superoxide dismutase activity, in Spleen (PMID 31234266)
- the compound results in increased negative regulation of superoxide dismutase activity, in Liver (PMID 30257229)
- the compound results in increased positive regulation of cellular response to oxidative stress, in Spleen (PMID 31234266)
- the compound results in increased positive regulation of lipid catabolic process, in Liver (PMID 30257229)
- the compound results in increased positive regulation of lipid catabolic process, in Spleen (PMID 31234266)
- the compound results in increased positive regulation of protein refolding, in Liver (PMID 31063915)
- the compound results in increased positive regulation of reactive oxygen species biosynthetic process, in Spleen (PMID 31234266)

Compound: Diethylhexyl Phthalate (MeSH D004051)
